MNXR152026: UDPglucose:salicyl-alcohol beta-D-glucosyltransferase

Reaction: UDP + H(+) + salicin = UDP-alpha-D-glucose + salicyl alcohol
Mass and charge balanced.
Compounds:
- UDP (MNXM1102128; chebi:58223), C9H11N2O12P2, charge -3, SMILES O=C1C=CN([C@@H]2O[C@H](COP(=O)([O-])OP(=O)([O-])[O-])[C@@H](O)[C@H]2O)C(=O)N1
- H(+) (MNXM1; mnx:PROTON), H, charge 1, SMILES [H+]
- salicin (MNXM2561; chebi:17814), C13H18O7, charge 0, SMILES OCC1=C(O[C@@H]2O[C@H](CO)[C@@H](O)[C@H](O)[C@H]2O)C=CC=C1
- UDP-alpha-D-glucose (MNXM1364019; chebi:58885), C15H22N2O17P2, charge -2, SMILES O=C1C=CN([C@@H]2O[C@H](COP(=O)([O-])OP(=O)([O-])O[C@H]3O[C@H](CO)[C@@H](O)[C@H](O)[C@H]3O)[C@@H](O)[C@H]2O)C(=O)N1
- salicyl alcohol (MNXM1855; chebi:16464), C7H8O2, charge 0, SMILES OCC1=C(O)C=CC=C1
EC numbers: 2.4.1.172 (salicyl-alcohol beta-D-glucosyltransferase)

The same reaction in each source database:
- KEGG R03558 (UDPglucose:salicyl-alcohol beta-D-glucosyltransferase): UDP-glucose + Salicyl alcohol <=> UDP + Salicin
- MetaCyc SALICYL-ALCOHOL-GLUCOSYLTRANSFERASE-RXN: UDP-alpha-D-glucose + salicyl alcohol => H+ + salicin + UDP
- Rhea 11512: salicyl alcohol + UDP-alpha-D-glucose = salicin + UDP + H(+)
- ModelSEED rxn02538 (UDPglucose:salicyl-alcohol beta-D-glucosyltransferase; R03558; UDP-glucose:salicyl-alcohol beta-D-glucosyltransferase; UDPglucose:salicyl alcohol phenyl-glucosyltransferase; salicyl-alcohol beta-D-glucosyltransferase; uridine diphosphoglucose-salicyl alcohol 2-glucosyltransferase): UDP-glucose + Saligenin = UDP + Salicin
- ModelSEED rxn27098 (UDPglucose:salicyl alcohol phenyl-glucosyltransferase; SALICYL-ALCOHOL-GLUCOSYLTRANSFERASE-RXN.c; UDP-glucose:salicyl-alcohol beta-D-glucosyltransferase; salicyl-alcohol beta-D-glucosyltransferase; uridine diphosphoglucose-salicyl alcohol 2-glucosyltransferase): Saligenin + UDP-GLUCOSE = UDP + Salicin
